MNXR137591: trehalose-monomycolate-phosphatase

Reaction: cis-methoxy1-trehalose-monomyclolate + phosphate = cis-methoxy1-trehalose-monomyclolate-phosphate + H2O
Not balanced or not checked.

The same reaction in each source database:
- ModelSEED rxn13550 (trehalose-monomycolate-phosphatase; TMMP2): H2O + cis-methoxy1-trehalose-monomyclolate-phosphate = Phosphate + H+ + cis-methoxy1-trehalose-monomyclolate
